regulation of cell cycle progression by plk3
Signed pathway graph from BioCarta. Organism: Homo sapiens.
Genes (14): ATM, ATR, ATRIP, BAX, CASP3, CASP6, CASP7, CHEK1, CHEK2, CYCS, PLK3, RASGRF1, TP53, YWHAH

- CDC25/14-3-3 activates or gives rise to (+) CDC2/cyclin B
- RASGRF1 is released or formed from CDC25/14-3-3
- CDC2/cyclin B promotes (+) G2/M transition of mitotic cell cycle (process)
- CASP3 activates or gives rise to (+) CASP3 0-0
- CASP6 activates or gives rise to (+) CASP6 0-0
- CASP7 activates or gives rise to (+) CASP7 0-0
- DNA damage activates or gives rise to (+) ATR/ATRIP/ATM
- ATR/ATRIP/ATM activates or gives rise to (+) CHEK2; CHEK1; PLK3
- PLK3 activates or gives rise to (+) TP53
- CHEK1 activates or gives rise to (+) TP53
- CHEK2 activates or gives rise to (+) TP53
- TP53 activates transcription of (+) BAX
- BAX activates or gives rise to (+) CYCS
- CYCS activates or gives rise to (+) APAF-1/Caspase 9
- APAF-1/Caspase 9 activates or gives rise to (+) CASP7 0-0; CASP3 0-0; CASP6 0-0
- CASP6 0-0 promotes (+) apoptosis (process)
- CASP3 0-0 promotes (+) apoptosis (process)
- CASP7 0-0 promotes (+) apoptosis (process)
- YWHAH is released or formed from CHEK2, CHEK1, PLK3, CDC25/14-3-3